Reactions of a LIPID MAPS pathway map (mouse):

Glycerol-3-P => 1-acyl-PA; enzyme: Gpam
Glycerol-3-P => 2-acyl-PA; enzyme: Pnpla3
1-acyl-PA => PA(34:1); enzyme: Agpat6
2-acyl-PA => PA(34:1)
PA(34:1) => CDP-DAG; enzyme: Cds1
CDP-DAG => PI(34:1); enzyme: Cdipt
CDP-DAG => PGP
PGP => PG(34:1)
PG(34:1) + CDP-DAG => Cardiolipin; enzyme: Cls
PA(34:1) => DG(16:0/18:1)_16:0; enzyme: Ppap2a
DG(16:0/18:1)_16:0 => PA(34:1); enzyme: Dgkz
DG(16:0/18:1)_16:0 + CDP-Choline => PC(34:1); enzyme: Chpt1
Choline-P => CDP-Choline; enzyme: Pcyt1a
Choline => Choline-P; enzyme: Chkb
PC(34:1) => Choline + PA(34:1); enzyme: Pld1
PE-(Me)2 => PC(34:1)
PE-Me => PE-(Me)2
PE(34:1) => PE-Me; enzyme: Pemt
CDP-Etn => PE(34:1)
Etn-P => CDP-Etn; enzyme: Pcyt2
PE(34:1) => 1-acyl-PE; enzyme: Pla2g1b
PC(34:1) => 1-acyl-PC; enzyme: Pla2g1b
PC(34:1) => PS(34:1); enzyme: Ptdss1
PE(34:1) => PS(34:1); enzyme: Ptdss2
PS(34:1) => PE(34:1); enzyme: Pisd
Etn => Etn-P; enzyme: Etnk1
PE(34:1) => PA(34:1); enzyme: Pld1

Name of this entry: Glycerolipid/phospholipid pathway (acyl chain 34:1) (GP_C34_1_mouse_v4_lipids_2).